V-ATPase proteolipid subunit
Organism: Homo sapiens
Source: UniProt family, family

Members (2):
1. ATP6V0B, ATP6V0C